Organism: Emericella variecolor NBRC 32302
Core enzymes: chimeric TS

Genes, in cluster order
- Stl-TS (BAT32889.1): terpene synthase Stl-TS
- Stl-P450 (BAT32890.1): cytochrome P450 monooxygenase Stl-P450

References: PMID 26351860, doi:10.1021/acs.orglett.5b02404

The cluster makes stellatic acid (FunBGCs FBGC00007).